sodium metabisulfite
Mus musculus, Comparative Toxicogenomics Database, MeSH C005200

Effects on cell and tissue processes:
- sodium metabisulfite affects positive regulation of action potential, in Myocytes, Cardiac, Cell Line (PMID 29188487)
- sodium metabisulfite affects voltage-gated sodium channel activity involved in cardiac muscle cell action potential, in Myocytes, Cardiac, Cell Line (PMID 29188487)
